Organism: Homo sapiens
Source: miRTarBase
Content: experimentally tested microRNA to target interactions; genes are those of the organism named

Weak evidence from HITS-CLIP, PMID 19536157 (7):
- FLYWCH1 (FLYWCH-type zinc finger 1)
- GDE1 (glycerophosphodiester phosphodiesterase 1)
- MAZ (MYC associated zinc finger protein)
- NUP42 (nucleoporin 42)
- RGS12 (regulator of G protein signaling 12)
- SLC22A12 (solute carrier family 22 member 12)
- VDR (vitamin D receptor)

Weak evidence from HITS-CLIP, PMID 23824327 (4):
FGF19, NMNAT1, RPH3AL, ZNF488

Weak evidence from HITS-CLIP, PMID 27418678 (4):
- AKR7A2 (aldo-keto reductase family 7 member A2)
- APOL6 (apolipoprotein L6)
- FAM241A (family with sequence similarity 241 member A)
- TRIM56 (tripartite motif containing 56)

Weak evidence from PAR-CLIP, PMID 20371350 (1):
KDM6B

Weak evidence from PAR-CLIP, PMID 21572407 (1):
- PPIC (peptidylprolyl isomerase C)

Weak evidence from PAR-CLIP, PMID 22012620 (1):
- TOMM70 (translocase of outer mitochondrial membrane 70)

Weak evidence from PAR-CLIP, PMID 23446348 (1):
- IFNAR1 (interferon alpha and beta receptor subunit 1)

Weak evidence from PAR-CLIP, PMID 23592263 (16):
- ANKRD33B (ankyrin repeat domain 33B)
- ARL8A (ARF like GTPase 8A)
- COMMD5 (COMM domain containing 5)
- CPNE5 (copine 5)
- FN3K (fructosamine 3 kinase)
- G3BP1 (G3BP stress granule assembly factor 1)
- HLA-DOA (major histocompatibility complex, class II, DO alpha)
- IP6K1 (inositol hexakisphosphate kinase 1)
- KCNH1 (potassium voltage-gated channel subfamily H member 1)
- POU3F1 (POU class 3 homeobox 1)
- SDF4 (stromal cell derived factor 4)
- SIPA1 (signal-induced proliferation-associated 1)
- TBC1D25 (TBC1 domain family member 25)
- TEX261 (testis expressed 261)
- UBE2S (ubiquitin conjugating enzyme E2 S)
- ZNF426 (zinc finger protein 426)

Weak evidence from PAR-CLIP, PMID 26701625 (15):
- ARC (activity regulated cytoskeleton associated protein)
- C8orf58 (chromosome 8 open reading frame 58)
- CDKN1A (cyclin dependent kinase inhibitor 1A)
- CDS2 (CDP-diacylglycerol synthase 2)
- CENPO (centromere protein O)
- KMT2B (lysine methyltransferase 2B)
- MEF2D (myocyte enhancer factor 2D)
- NLGN2 (neuroligin 2)
- NTSR1 (neurotensin receptor 1)
- PLEKHM1 (pleckstrin homology and RUN domain containing M1)
- POLR2E (RNA polymerase II, I and III subunit E)
- PTGES2 (prostaglandin E synthase 2)
- RNF40 (ring finger protein 40)
- SNCG (synuclein gamma)
- TUBB4A (tubulin beta 4A class IVa)

Weak evidence from PAR-CLIP, PMID 27292025 (3):
- FIBCD1 (fibrinogen C domain containing 1)
- LDLR (low density lipoprotein receptor)
- UBQLN4 (ubiquilin 4)

microRNA: hsa-miR-7704
